# RAN-XPO4 complex

Organism: Homo sapiens
Source: CORUM
Cell line: HeLa cells
Purification: anti tag coimmunoprecipitation
Reference: PMID 10944119

The RAN-XPO4 complex mediates the nuclear export of proteins such as eIF-5A or SMAD3 (PMID: 16449645).

Subunits (2):
- XPO4 (exportin 4): Exportin-4
- RAN (RAN, member RAS oncogene family): GTP-binding nuclear protein Ran

Synonyms: RanGTP-Exportin complex
Functions: nucleus; cytoplasm; protein export from nucleus
